3-benzylmalate dehydrogenase
KEGG ortholog K17750
Symbol: hphB
EC: 1.1.1.-

[Reactions catalysed]
- 3-Benzylmalic acid + NAD+ <=> 2-Oxo-4-phenylbutyric acid + CO2 + NADH + H+ (R10502)

[Pathways]
- Phenylalanine, tyrosine and tryptophan biosynthesis (map00400)
- Metabolic pathways (map01100)

[References]
- Koketsu K et al. Identification of homophenylalanine biosynthetic genes from the cyanobacterium Nostoc punctiforme PCC73102 and application to its microbial production by Escherichia coli. Appl Environ Microbiol 79:2201-8 (2013) doi:10.1128/AEM.03596-12
